# pancreatic polypeptide
KEGG ortholog K05234
Symbol: PPY

[Pathways]
  Neuroactive ligand-receptor interaction (map04080)

[Functional classification]
  KEGG Orthology (KO) > Brite Hierarchies > Protein families: signaling and cellular processes > Cytokines and neuropeptides
  Cytokines and neuropeptides > Neuropeptides > GPCR binding

[Genes in model organisms]
  Homo sapiens (human): PPY
  Mus musculus (house mouse): Ppy
  Rattus norvegicus (rat): Ppy

[References]
  Boel E et al. A cDNA encoding a small common precursor for human pancreatic polypeptide and pancreatic icosapeptide. EMBO J 3:909-12 (1984) PMID:6373251
